Ortholog: uncharacterized protein
KEGG ortholog K07133

## Functional classification
- KEGG Orthology (KO) > Not Included in Pathway or Brite > Poorly characterized > Function unknown

## Genes in model organisms
- Mycobacterium tuberculosis H37Rv: Rv0597c, Rv2008c, Rv3179, Rv3294c

## Cross-references
- COG: COG1373
